Pathway figure: A schematic diagraph indicating the targets on which plant products/herbs act during the pathogenesis of CVDs
Paper: Chinese Herbal Medicine on Cardiovascular Diseases and the Mechanisms of Action. Cuiqing Liu, et al. Front Pharmacol. 2016;7:469. PMC5130975, F1
Automatic matches of the figure's words to Homo sapiens gene names (unchecked): FOXD3, PPARA, NPPA

Caption: A schematic diagraph indicating the targets on which plant products/herbs act during the pathogenesis of CVDs. Plant products/herbs demonstrate protective effect in CVDs by attenuating damage in cardiomyocytes, endothelial cells (ECs), vascular smooth muscle cells (VSMCs) and macrophages/monocytes (M&Ms). In VSMCs, plant products/herbs show the beneficial effect by inhibiting expression or activity of contractile and structural proteins, modulating expression of ECM proteins/glycoproteins, regulating calcium levels, attenuating proliferation and migrations, alleviating inflammation, and improving mitochondrial function. In ECs, plant products/herbs show the beneficial effect by inhibition of inflammation, oxidative stress and apoptosis, activation of endothelial nitric oxide synthase(NOS)-NO signaling pathway, induction of angiogenesis and suppression of endothelial permeability. In cardiomyocytes, plant products/herbs show the beneficial effect by inhibiting cardiac hypertrophy, oxidative stress and apoptosis, opening KATP channels and increasing atrial natriuretic peptide (ANP) secretion. In macrophages and monocytes, plant products/herbs show the beneficial effect by inhibition of inducible NOS-NO signaling pathway, activation of estrogen receptor and nuclear receptor peroxisome proliferator activated receptor alpha (PPARα). A myriad of molecular, and cellular pathways are favorably modulated by plant products/plants or their extracts.
